5'-Phospho-ribosyl-5-amino-imidazole-4-carboxylic acid = 5'-Phospho-ribosyl-5-amino-imidazole + CO2 ( Purine nucleotides and Nucleosides metabolism )

Organism: Homo sapiens
Source: INOH (Pathway Commons 12) MI0030813

Steps:

(1) Lyase process
5'-Phospho-ribosyl-5-amino-imidazole-4-carboxylic acid <=> 5'-Phospho-ribosyl-5-amino-imidazole + CO2
Takes place in: cell
Catalysed by: PAICS
Where:
  5'-Phospho-ribosyl-5-amino-imidazole-4-carboxylic acid = 5-amino-1-(5-phospho-D-ribosyl)imidazole-4-carboxylic acid
  5'-Phospho-ribosyl-5-amino-imidazole = 5-amino-1-(5-phospho-beta-D-ribosyl)imidazole

Members (1): PAICS